Enzyme: hyoscyamine (6S)-dioxygenase
EC 1.14.11.11
Class: Oxidoreductases > Acting on paired donors, with incorporation or reduction of molecular oxygen > With 2-oxoglutarate as one donor, and incorporation of one atom of oxygen into each donor
Systematic name: L-hyoscyamine,2-oxoglutarate:oxygen oxidoreductase [(6S)-hydroxylating]
Also called: hyoscyamine 6beta-hydroxylase; hyoscyamine 6beta-dioxygenase; hyoscyamine 6-hydroxylase

## Reaction
  L-hyoscyamine + 2-oxoglutarate + O2 = (6S)-hydroxyhyoscyamine + succinate + CO2

## Reactions in KEGG
  L-Hyoscyamine + 2-Oxoglutarate + Oxygen <=> (6S)-Hydroxyhyoscyamine + Succinate + CO2 (R03812)

## Substrates
  L-hyoscyamine; 2-oxoglutarate; O2

## Products
  (6S)-hydroxyhyoscyamine; succinate; CO2

## Pathways
  Tropane, piperidine and pyridine alkaloid biosynthesis (map00960)
  Metabolic pathways (map01100)
  Biosynthesis of secondary metabolites (map01110)

## Comment
  Requires Fe2+ and ascorbate.

## Orthologs
  hyoscyamine (6S)-dioxygenase / 6beta-hydroxyhyoscyamine epoxidase (H6H, K12692)

## History
  EC 1.14.11.11 created 1989

## References
  Hashimoto T and Yamada Y. Hyoscyamine 6beta-Hydroxylase, a 2-Oxoglutarate-Dependent Dioxygenase, in Alkaloid-Producing Root Cultures. Plant Physiol 81:619-625 (1986) PMID:16664866
